Dyslipidemia in breast cancer patients increases the risk of SAR-CoV-2 infection
Dyslipidemia in breast cancer patients increases the risk of SAR-CoV-2 infection. Sarra B. Shakartalla, et al. Infect Genet Evol. 2021 Aug;92:104883-104883. PMC8079327, F4

Eicosanoids synthesis pathways. Arachidonic acid is produced by the cell membrane through phospholipase A2 (PLA2). Arachidonic acid is metabolized to eicosanoids via three major pathways: the cyclooxygenase (COX), lipoxygenase (LOX), and cytochrome P450 pathways. In the COX pathway, arachidonic acid is converted to the intermediate prostaglandin G2 (PGG2), which is further reduced to prostaglandin H2 (PGH2) by COX. PGH2 is then metabolized to prostanoids (prostaglandins) and thromboxanes (TX) via prostaglandin and thromboxane (TX) synthases, respectively. In the LOX pathway, arachidonic acid is converted to leukotrienenes (LT) via 5-LOX and hydroperoxyeicosatetraenoic acids (HPETEs) via 12-LOX and15-LOX, arachidonic acid is converted to 5-HPETE, which is then metabolized by 5-LOX to produce the unstable leukotriene A4 (LTA4). LTA4 is subsequently converted to LTB4 via LTA hydrolase and LTC4, LTD4 and LTE4 via LTC synthase. Drawing was adapted from ().

Automatic matches of the figure's words to Homo sapiens gene names (unchecked): LOX, LTA, LTB
